Organism: Rattus norvegicus
Source: PhosphoSitePlus regulatory sites

Modified sites with a known effect (4):
- S580 phosphorylation: VFVFEYFsPVGYNRN | domain Lig_chan | function: intracellular localization; activity, inhibited | process: cell cycle regulation | PMID 33184446
- S1048 phosphorylation: NRTHSLKsPRYLPEE | domain NMDAR2_C | function: activity, induced; receptor internalization, inhibited | note: increases NMDAR2A gating | PMID 25368549
- S1232 phosphorylation: SGHFTMRsPFKCDAC | domain NMDAR2_C | function: activity, induced; intracellular localization | process: neural plasticity | PMID 11675505; 22870316; 24769228
- S1416 phosphorylation: ASYCSRDsRGHSDVY | domain NMDAR2_C | function: molecular association, regulation | protein binding: CAMK2A (disrupted) | PMID 11104776

Protein: Grin2a (glutamate ionotropic receptor NMDA type subunit 2A)
Protein type: Channel, ligand-gated; Membrane protein, integral; Membrane protein, multi-pass
UniProt: Q00959
